MNXR113611: RXN-9244.c

Reaction: acetyl-CoA + (E)-coniferol = (E)-coniferyl acetate + CoA
Mass and charge balanced.
EC numbers: 2.3.1.-; 2.3.1.224 (acetyl-CoA-benzylalcohol acetyltransferase)

The same reaction in each source database:
- KEGG R10253: Coniferyl alcohol + Acetyl-CoA <=> Coniferyl acetate + CoA
- MetaCyc RXN-9244: coniferyl alcohol + acetyl-CoA => coniferyl acetate + coenzyme A
- Rhea 64616: (E)-coniferol + acetyl-CoA = (E)-coniferyl acetate + CoA
- ModelSEED rxn25470 (RXN-9244.c): Acetyl-CoA + Coniferol = CoA + Coniferyl acetate
